cerous chloride
Mus musculus, Comparative Toxicogenomics Database, MeSH C026690

Cerous chloride affects the expression of mRNA:
- Alb, Apoa4, Cfd, Cyp51, Cyp8b1, Dhcr7, Ebp, Ehhadh, Gpd2, Grb2, Jun, Nnmt, Zap70 (PMID 23139204)

Cerous chloride results in increased expression of protein:
- Chuk, Ikbkb, Map4k4, Nfkb1, Nfkb2, Rela, Tlr2, Tlr4, Tnf (PMID 21656643)
- Il6, Saa (PMID 16204935)
- Mt1, Mt2 (PMID 15964310)

Cerous chloride results in increased expression of mRNA:
- Chuk, Ikbkb, Map4k4, Nfkb1, Nfkb2, Rela, Tlr2, Tlr4, Tnf (PMID 21656643)
- Cel, Cyp4a12a, Cyp7b1 (PMID 23139204)

Cerous chloride results in increased expression of:
- Cxcl15, Cyp1a1, Ifng, Il10, Il18, Il1b, Il2, Il4, Il6, Mif, Tgfb1, Tnf (PMID 23712967)

Cerous chloride results in decreased expression of mRNA:
- Cdkn1a, Nt5e (PMID 23139204)
- Il2, Nfkbib (PMID 21656643)

Cerous chloride results in decreased expression of protein:
- Il2, Nfkbib (PMID 21656643)

Cerous chloride results in decreased activity of protein:
- Sod1, Sod2 (PMID 15964310)

Interactions in context:
- IL6 mutant form inhibits the reaction [cerous chloride results in increased expression of SAA protein] (PMID 16204935)
- cerous chloride promotes the reaction [Zinc binds to MT1 protein] (PMID 16204935)
- cerous chloride promotes the reaction [Zinc binds to MT2 protein] (PMID 16204935)

Effects on cell and tissue processes:
- cerous chloride results in increased detection of oxidative stress, in Kidney (PMID 23712967)
